Target: SAMD4B
Organism: Homo sapiens
Identifier: Q5PRF9
Protein name: Protein Smaug homolog 2

Regulation collected from pathway and interaction resources:
1. AR (Androgen receptor) regulates transcription of SAMD4B [HTRIdb; PMID 20610535]
2. E2F4 (Transcription factor E2F4) regulates transcription of SAMD4B [HOCOMOCO, HTRIdb, PAZAR, DoRothEA confidence C; PMID 17531812]
3. Binding partners, no direction known: YWHAB [HINT, IntAct, SPIKE; PMID 15324660, 17353931, 24255178, 33961781, 35271311, 36931259, 17145710]; YWHAE [HINT, IntAct; PMID 33961781, 35271311, 36931259]; YWHAG [HINT, HPRD, IntAct, SPIKE; PMID 15324660, 17353931, 33961781, 35271311, 36931259, 17145710]; YWHAQ [HINT, IntAct, SPIKE; PMID 15324660, 17353931, 33961781, 35271311, 36931259, 17145710]; YWHAZ [HINT, IntAct, SPIKE; PMID 15161933, 15324660, 17353931, 35271311, 17145710]

Intercellular roles and location: intracellular